Lys49-phospholipase A2, Bothrops lternatus
Homo sapiens, Comparative Toxicogenomics Database, MeSH C543889

Lys49-phospholipase A2, Bothrops lternatus results in increased secretion of protein:
- IL6, MIF (PMID 39922520)

Lys49-phospholipase A2, Bothrops lternatus results in decreased secretion of protein:
- VEGFA (PMID 39922520)

Effects on cell and tissue processes:
- Lys49-phospholipase A2, Bothrops lternatus results in decreased killing by symbiont of host cells, in Trophoblasts, Cell Line, Tumor (PMID 39922520)
- Lys49-phospholipase A2, Bothrops lternatus results in decreased killing by symbiont of host cells, in Placenta, Cells, Cultured (PMID 39922520)
- Lys49-phospholipase A2, Bothrops lternatus results in increased reactive oxygen species metabolic process, in Trophoblasts, Cell Line, Tumor (PMID 39922520)
- [Lys49-phospholipase A2, Bothrops lternatus results in increased reactive oxygen species metabolic process] which results in increased abundance of Reactive Oxygen Species, in Trophoblasts, Cell Line, Tumor (PMID 39922520)
- Lys49-phospholipase A2, Bothrops lternatus affects translocation of molecules into host, in Trophoblasts, Cell Line, Tumor (PMID 39922520)
